bisphenol A
Haliotis diversicolor supertexta, Comparative Toxicogenomics Database, MeSH C006780

Bisphenol A results in increased expression of protein:
- DHCR7, PRDX1, TUBB4B (PMID 20189630)

Bisphenol A results in decreased expression of protein:
- ETFB, SOD2 (PMID 20189630)

Effects on cell and tissue processes:
- bisphenol A results in increased glutathione transferase activity, in Hepatopancreas (PMID 20189630)
- bisphenol A results in decreased metamorphosis, in Embryonic Structures (PMID 21479784)
- bisphenol A results in increased peroxidase activity, in Hepatopancreas (PMID 20189630)
